SEHR_INTERNODE_UP
Arabidopsis thaliana, PlantGSEA

Up-Genes preferentially expressed in the internode. (Table S1 PubmedID:20579310)

After primary growth, most dicotyledonous plants undergo secondary growth. Secondary growth involves an increase in the diameter of shoots and roots through formation of secondary vascular tissue. A hallmark of secondary growth initiation in shoots of dicotyledonous plants is the initiation of meristematic activity between primary vascular bundles, i.e. in the interfascicular regions. This results in establishment of a cylindrical meristem, namely the vascular cambium. Surprisingly, despite its major implications for plant growth and the accumulation of biomass, the molecular regulation of secondary growth is only poorly understood. Here, we combine histological, molecular and genetic approaches to characterize interfascicular cambium initiation in the Arabidopsis thaliana inflorescence shoot. Using genome-wide transcriptional profiling, we show that stress-related and touch-inducible genes are up-regulated in stem regions where secondary growth takes place. Furthermore, we show that the products of COI1, MYC2, JAZ7 and the touch-inducible gene JAZ10, which are components of the JA signalling pathway, are cambium regulators. The positive effect of JA application on cambium activity confirmed a stimulatory role of JA in secondary growth, and suggests that JA signalling triggers cell divisions in this particular context

Authors: Liming Lai and Xijin Ge
Collection: Literature

Genes (74):
- CP12-2 (CP12 domain-containing protein 2)
- PMDH2 (peroxisomal NAD-malate dehydrogenase 2)
- SAUR63 (SAUR-like auxin-responsive protein family)
- CCL (CCR-like protein)
- GS2 (glutamine synthetase 2)
- AT5G39160 (RmlC-like cupins superfamily protein)
- AT5G36790 (Haloacid dehalogenase-like hydrolase (HAD) superfamily protein)
- LTP3 (lipid transfer protein 3)
- PSI-P (photosystem I P subunit)
- SHM1 (serine transhydroxymethyltransferase 1)
- TLP18.3 (thylakoid lumen 18.3 kDa protein)
- AT3G59845 (Zinc-binding dehydrogenase family protein)
- DRT112 (Cupredoxin superfamily protein)
- LTP5 (lipid transfer protein 5)
- COR15B (cold regulated 15b)
- VSP2 (vegetative storage protein 2)
- RBCS1B (Ribulose bisphosphate carboxylase (small chain) family protein)
- BBX15 (B-box type zinc finger protein with CCT domain-containing protein)
- GOX1 (Aldolase-type TIM barrel family protein)
- AT5G42235 (uncharacterized protein)
- PSBTN (photosystem II subunit T)
- NPQ4 (Chlorophyll A-B binding family protein)
- ACD32.1 (alpha-crystallin domain 32.1)
- SNG1 (sinapoylglucose 1)
- AT1G30260 (galactosyltransferase family protein)
- SP1L5 (SPIRAL1-like5)
- AT1G29450 (SAUR-like auxin-responsive protein family)
- PSBO1 (PS II oxygen-evolving complex 1)
- AT2G38380 (Peroxidase superfamily protein)
- CER1 (Fatty acid hydroxylase superfamily)
- GAPB (glyceraldehyde-3-phosphate dehydrogenase B subunit)
- LHCA3 (PSI type III chlorophyll a/b-binding protein)
- CRB (chloroplast RNA binding protein)
- BDG1 (alpha/beta-Hydrolases superfamily protein)
- PSAK (photosystem I subunit K)
- AT1G52190 (Major facilitator superfamily protein)
- FED A (2Fe-2S ferredoxin-like superfamily protein)
- CAX1 (cation exchanger 1)
- AT1G70680 (Caleosin-related family protein)
- AT1G68110 (ENTH/ANTH/VHS superfamily protein)
- AT1G29420 (SAUR-like auxin-responsive protein family)
- AT1G76960 (uncharacterized protein)
- AT5G39110 (RmlC-like cupins superfamily protein)
- AT5G35480 (uncharacterized protein)
- GER1 (GDP-4-keto-6-deoxymannose-3,5-epimerase-4-reductase 1)
- PSAF (photosystem I subunit F)
- RCA (rubisco activase)
- AT3G56010 (uncharacterized protein)
- LrgB (uncharacterized protein)
- AT5G39130 (RmlC-like cupins superfamily protein)
- PSAD-2 (photosystem I subunit D-2)
- ABCG22 (ABC-2 type transporter family protein)
- scpl4 (serine carboxypeptidase-like 4)
- THM1 (thioredoxin M-type 1)
- AT5G23240 (DNAJ heat shock N-terminal domain-containing protein)
- FNR2 (ferredoxin-NADP[+]-oxidoreductase 2)
- CA1 (carbonic anhydrase 1)
- GolS2 (galactinol synthase 2)
- AT3G48420 (Haloacid dehalogenase-like hydrolase (HAD) superfamily protein)
- FLA13 (FASCICLIN-like arabinogalactan protein 13 precursor)
- NdhL (inorganic carbon transport protein-like protein)
- GER2 (NAD(P)-binding Rossmann-fold superfamily protein)
- AT5G54830 (DOMON domain-containing protein / dopamine beta-monooxygenase N-terminal domain-containing protein)
- AT5G12950 (proline-tRNA ligase (DUF1680))
- RBCS2B (Ribulose bisphosphate carboxylase (small chain) family protein)
- PnsL2 (PsbQ-like 2)
- RBCS1A (ribulose bisphosphate carboxylase small chain 1A)
- POR C (protochlorophyllide oxidoreductase C)
- AT1G30250 (uncharacterized protein)
- AT4G38860 (SAUR-like auxin-responsive protein family)
- CA2 (carbonic anhydrase 2)
- PETC (photosynthetic electron transfer C)
- OEP6 (outer envelope membrane protein)
- PSAE-1 (Photosystem I reaction centre subunit IV / PsaE protein)
